Tmem9 (MGI:MGI:1913491)
GO-CAM causal activity model. Organism: Mus musculus.

Annotated activities:
- Tmem9 has no recorded molecular function [GO_REF:0000015]
Other statements:
- Tmem9 (located in late endosome) [PMID 12359240]
- Tmem9 (located in lysosome) [PMID 12359240]